Operon: narK to fnr operon
Species: Bacillus subtilis 168
Database: SubtiWiki

Genes in order:
1. narK (BSU_37320): nitrite extrusion protein
2. fnr (BSU_37310): transcription regulator (Crp family)

Activated by: fnr
Repressed by: nsrR
Sigma factor: sigA
